EC 6.1.1.2: tryptophan-tRNA ligase (BRENDA) (part 6 of 6)
Reaction: ATP + L-tryptophan + tRNATrp = AMP + diphosphate + L-tryptophyl-tRNATrp

Protein in Streptomyces avermitilis ATCC 31267: trpS2 (Q82HU1) [Vecchione 2010]

Protein in Streptomyces coelicolor M600: gene trpRS1, an auxiliary, antibiotic-resistant tryptophanyl-tRNA synthetase gene [Vecchione 2010]

Protein in Escherichia coli CSH108: studied in [Hughes 2010]

References:
[Vecchione 2010] Vecchione, J.J.; Sello, J.K. Regulation of an auxiliary, antibiotic-resistant tryptophanyl-tRNA synthetase gene via ribosome-mediated transcriptional attenuation (2010), J. Bacteriol., 192, 3565-3573.
[Hughes 2010] Hughes, R.A.; Ellington, A.D. Rational design of an orthogonal tryptophanyl nonsense suppressor tRNA (2010), Nucleic Acids Res., 38, 6813-6830.